One subsystem of Koduru2022 - Lactococcus lactis subsp. cremoris MG1363 (BioModels MODEL2210190011), a genome-scale metabolic model of Lactococcus lactis: 107 reactions and 89 genes.

1. 4 amino 4 deoxychorismate synthase, EC 2.6.1.85
   Chorismate + L_Glutamine => 4 amino 4 deoxychorismate + L_Glutamate  (cytosol)
   Genes: COBRAProtein40 [LLMG_RS05855] and COBRAProtein41 [LLMG_RS05860]

2. 4 aminobenzoate synthase, EC 4.1.3.38
   4 amino 4 deoxychorismate => 4_Aminobenzoate + H + Pyruvate  (cytosol)
   Genes: COBRAProtein40 [LLMG_RS05855] and COBRAProtein41 [LLMG_RS05860]

3. dihydropteroate synthase, EC 2.5.1.15
   2 Amino 4 hydroxy 6 hydroxymethyl 7 8 dihydropteridine diphosphate + 4_Aminobenzoate => Dihydropteroate + Diphosphate  (cytosol)
   Genes: COBRAProtein191 [LLMG_RS06770]

4. dihydrofolate synthase, EC 6.3.2.12
   ATP + Dihydropteroate + L_Glutamate => ADP + 7 8 Dihydrofolate + H + Phosphate  (cytosol)
   Genes: COBRAProtein179 [LLMG_RS06760]

5. dihydrofolate reductase, EC 1.5.1.3
   7 8 Dihydrofolate + NADP+ <=> Folate + Nicotinamide adenine dinucleotide phosphate reduced  (cytosol)
   Genes: COBRAProtein177 [LLMG_RS06800] or COBRAProtein178 [LLMG_RS11070]

6. dihydrofolate reductase, EC 1.5.1.3
   7 8 Dihydrofolate + H + Nicotinamide adenine dinucleotide phosphate reduced <=> NADP+ + 5 6 7 8 Tetrahydrofolate  (cytosol)
   Genes: COBRAProtein177 [LLMG_RS06800] or COBRAProtein178 [LLMG_RS11070]

7. phosphoribosylaminoimidazolecarboxamide formyltransferase, EC 2.1.2.3
   10_Formyltetrahydrofolate + 5 Amino 1 5 Phospho D ribosyl imidazole 4 carboxamide <=> 5 Formamido 1 5 phospho D ribosyl imidazole 4 carboxamide + 5 6 7 8 Tetrahydrofolate  (cytosol)
   Genes: COBRAProtein59 [LLMG_RS05055]

8. formate tetrahydrofolate ligase, EC 6.3.4.3
   ATP + Formate + 5 6 7 8 Tetrahydrofolate => 10_Formyltetrahydrofolate + ADP + Phosphate  (cytosol)
   Genes: COBRAProtein231 [LLMG_RS08030]

9. Methionyl tRNA formyltransferase, EC 2.1.2.9
   10_Formyltetrahydrofolate + L Methionyl tRNA Met => N Formylmethionyl tRNA + 5 6 7 8 Tetrahydrofolate  (cytosol)
   Genes: COBRAProtein221 [LLMG_RS10745]

10. phosphoribosylglycinamide formyltransferase, EC 2.1.2.2
   10_Formyltetrahydrofolate + N1 5 Phospho D ribosyl glycinamide <=> N2 Formyl N1 5 phospho D ribosyl glycinamide + H + 5 6 7 8 Tetrahydrofolate  (cytosol)
   Genes: COBRAProtein248 [LLMG_RS05025]

11. Phosphoribosylglycinamide formyltransferase, EC 2.1.2.2
   N1 5 Phospho D ribosyl glycinamide + H2O + 5 10 Methenyltetrahydrofolate <=> N2 Formyl N1 5 phospho D ribosyl glycinamide + 2 H + 5 6 7 8 Tetrahydrofolate  (cytosol)
   Genes: COBRAProtein248 [LLMG_RS05025]

12. glycine hydroxymethyltransferase, EC 2.1.2.1
   L_Serine + 5 6 7 8 Tetrahydrofolate <=> Glycine + H2O + 5 10 Methylenetetrahydrofolate  (cytosol)
   Genes: COBRAProtein253 [LLMG_RS02930]

13. glycine synthase, EC 2.1.2.10
   Glycine + NAD+ + thglu3 <=> CO2 + mlthglu3 + Nicotinamide adenine dinucleotide reduced + Ammonium  (cytosol)
   Genes: COBRAProtein400 [LLMG_RS00390]

14. 5,10-methylenefolylpolyglutamate reductase (NADH), EC 1.5.1.20
   2 Reduced ferredoxin + H + mlthglu3 => 5mthglu3 + 2 Oxidized ferredoxin  (cytosol)
   Genes: COBRAProtein364 [LLMG_RS06195]

15. 5,10-methylenefolylpolyglutamate reductase (NADH), EC 1.5.1.20
   H + mlthglu3 + Nicotinamide adenine dinucleotide reduced => 5mthglu3 + NAD+  (cytosol)
   Genes: COBRAProtein364 [LLMG_RS06195]

16. methylenefolylpolyglutamate dehydrogenase (NAD), EC 1.5.1.5
   mlthglu3 + NADP+ => methglu3 + Nicotinamide adenine dinucleotide phosphate reduced  (cytosol)
   Genes: COBRAProtein374 [LLMG_RS08520]

17. methenylfolylpolyglutamate cyclohydrolase, EC 3.5.4.9
   H2O + methglu3 <=> 10fthglu3 + H  (cytosol)
   Genes: COBRAProtein374 [LLMG_RS08520]

18. glycine hydroxymethyltransferase, EC 2.1.2.1
   L_Serine + thglu3 <=> Glycine + H2O + mlthglu3  (cytosol)
   Genes: COBRAProtein253 [LLMG_RS02930]

19. glycine synthase, EC 2.1.2.10
   Glycine + NAD+ + 5 6 7 8 Tetrahydrofolate <=> CO2 + 5 10 Methylenetetrahydrofolate + Nicotinamide adenine dinucleotide reduced + Ammonium  (cytosol)
   Genes: COBRAProtein400 [LLMG_RS00390]

20. methylenetetrahydrofolate reductase NADPH2, EC 1.5.1.20
   H + 5 10 Methylenetetrahydrofolate + Nicotinamide adenine dinucleotide reduced => 5_Methyltetrahydrofolate + NAD+  (cytosol)
   Genes: COBRAProtein364 [LLMG_RS06195]

21. methylenetetrahydrofolate reductase NADPH2, EC 1.5.1.20
   H + 5 10 Methylenetetrahydrofolate + Nicotinamide adenine dinucleotide phosphate reduced => 5_Methyltetrahydrofolate + NADP+  (cytosol)
   Genes: COBRAProtein364 [LLMG_RS06195]

22. methylenetetrahydrofolate dehydrogenase NADP, EC 1.5.1.5
   5 10 Methylenetetrahydrofolate + NADP+ <=> 5 10 Methenyltetrahydrofolate + Nicotinamide adenine dinucleotide phosphate reduced  (cytosol)
   Genes: COBRAProtein374 [LLMG_RS08520]

23. methenyltetrahydrofolate cyclohydrolase, EC 3.5.4.9
   H2O + 5 10 Methenyltetrahydrofolate <=> 10_Formyltetrahydrofolate + H  (cytosol)
   Genes: COBRAProtein374 [LLMG_RS08520]

24. S Aminomethyldihydrolipoylprotein 6S tetrahydrofolate aminomethyltransferase (ammonia forming), EC 2.1.2.10
   H2O + 5 10 Methenyltetrahydrofolate <=> 5-Formyltetrahydrofolate + H  (cytosol)
   Genes: COBRAProtein248 [LLMG_RS05025]

25. 5,10-methylenetetrahydrofolate reductase, EC 1.5.7.1
   2 Reduced ferredoxin + 2 H + 5 10 Methylenetetrahydrofolate => 5_Methyltetrahydrofolate + 2 Oxidized ferredoxin  (cytosol)
   Genes: COBRAProtein364 [LLMG_RS06195]

26. 3-methyl-2-oxobutanoate hydroxymethyltransferase, EC 2.1.2.11
   3 Methyl 2 oxobutanoate + H2O + 5 10 Methylenetetrahydrofolate <=> 2_Dehydropantoate + 5 6 7 8 Tetrahydrofolate  (cytosol)
   Genes: COBRAProtein59 [LLMG_RS05055]

27. 2 dehydropantoate 2 reductase, EC 1.1.1.169
   2_Dehydropantoate + H + Nicotinamide adenine dinucleotide phosphate reduced <=> NADP+ + (R)-Pantoate  (cytosol)
   Genes: COBRAProtein1 [LLMG_RS06475] or COBRAProtein198 [LLMG_RS05745]

28. 2 dehydropantoate formaldehyde lyase 3 methyl 2 oxobutanoate forming, EC 4.1.2.12
   2_Dehydropantoate <=> 3 Methyl 2 oxobutanoate + Formaldehyde  (cytosol)
   Genes: COBRAProtein59 [LLMG_RS05055]

29. folylpolyglutamate synthase, EC 6.3.2.17
   2 ATP + 2 L_Glutamate + 5 6 7 8 Tetrahydrofolate <=> 2 ADP + 2 Phosphate + thglu3  (cytosol)
   Genes: COBRAProtein179 [LLMG_RS06760]

30. formate-folylpolyglutamate ligase, EC 6.3.4.3
   ATP + Formate + thglu3 => 10fthglu3 + ADP + Phosphate  (cytosol)
   Genes: COBRAProtein231 [LLMG_RS08030]

31. 5 Formiminotetrahydrofolate L glutamate N formiminotransferase, EC 2.1.2.5
   N-Formimidoyl-L-glutamate + H + 5 6 7 8 Tetrahydrofolate => 5-Formiminotetrahydrofolate + L_Glutamate  (cytosol)
   Genes: COBRAProtein221 [LLMG_RS10745]

32. O Phospho 4 hydroxy L threonine2 oxoglutarate aminotransferase, EC 2.6.1.52
   L_Glutamate + 2 Oxo 3 hydroxy 4 phosphobutanoate <=> 2_Oxoglutarate + O Phospho 4 hydroxy L threonine  (cytosol)
   Genes: COBRAProtein397 [LLMG_RS02940]

33. pyridoxine 5'-phosphate synthase, EC 2.6.99.2
   1 deoxy D xylulose 5 phosphate + NAD+ + O Phospho 4 hydroxy L threonine => CO2 + 2 H2O + H + Nicotinamide adenine dinucleotide reduced + Pyridoxine phosphate + Phosphate  (cytosol)

34. pyridoxal 5'-phosphate synthase, EC 1.4.3.5
   O2 + Pyridoxine phosphate => Hydrogen_peroxide + Pyridoxal phosphate  (cytosol)
   Genes: COBRAProtein641 [LLMG_RS11735]

35. acetolactate synthase Also catalyzes ACHBS, EC 4.1.3.18
   H + 2 Pyruvate => (S)-2-Acetolactate + CO2  (cytosol)
   Genes: COBRAProtein24 [LLMG_RS06480] or COBRAProtein4 [LLMG_RS06485] or COBRAProtein23 [LLMG_RS06470] or COBRAProtein18 [LLMG_RS06630]

36. ketol acid reductoisomerase 2 3 dihydroxy 3 methylbutanoate, EC 1.1.1.86
   R 2 3 Dihydroxy 3 methylbutanoate + NADP+ <=> (S)-2-Acetolactate + H + Nicotinamide adenine dinucleotide phosphate reduced  (cytosol)
   Genes: COBRAProtein1 [LLMG_RS06475]

37. 1 deoxy D xylulose 5 phosphate synthase, EC 2.2.1.7
   Glyceraldehyde 3 phosphate + H + Pyruvate => CO2 + 1 deoxy D xylulose 5 phosphate  (cytosol)
   Genes: COBRAProtein207 [LLMG_RS03870]

38. 4-amino-4-deoxychorismate pyruvate-lyase, EC 4.1.3.38
   4 amino 4 deoxychorismate => 4_Aminobenzoate + H + Pyruvate  (cytosol)
   Genes: COBRAProtein597 [LLMG_RS03170]

39. 4 amino 5 hydroxymethyl 2 methylpyrimidine synthetase
   5 amino 1 5 phospho D ribosyl imidazole + H2O => 4 Amino 5 hydroxymethyl 2 methylpyrimidine + Glycolaldehyde + 0.5 O2 + Phosphate  (cytosol)
   Genes: COBRAProtein58 [LLMG_RS07320] or COBRAProtein57 [LLMG_RS01990]

40. hydroxymethylpyrimidine kinase ATP, EC 2.7.1.49
   4 Amino 5 hydroxymethyl 2 methylpyrimidine + ATP => 4 Amino 2 methyl 5 phosphomethylpyrimidine + ADP + H  (cytosol)
   Genes: COBRAProtein313 [LLMG_RS02355] or COBRAProtein314 [LLMG_RS06150]

41. phosphomethylpyrimidine kinase, EC 2.7.4.7
   4 Amino 2 methyl 5 phosphomethylpyrimidine + ATP => 2 Methyl 4 amino 5 hydroxymethylpyrimidine diphosphate + ADP  (cytosol)
   Genes: COBRAProtein313 [LLMG_RS02355] or COBRAProtein314 [LLMG_RS06150]

42. thiamine phosphate diphosphorylase, EC 2.5.1.3
   2 Methyl 4 amino 5 hydroxymethylpyrimidine diphosphate + 4 Methyl 5 2 phosphoethyl thiazole + H => Diphosphate + Thiamin_monophosphate  (cytosol)
   Genes: COBRAProtein530 [LLMG_RS06155]

43. thiamine phosphate kinase, EC 2.7.4.16
   ATP + Thiamin_monophosphate <=> ADP + Thiamine_diphosphate  (cytosol)

44. Thiamin diphosphate phosphohydrolase, EC 3.6.1.15
   H2O + Thiamine_diphosphate => H + Phosphate + Thiamin_monophosphate  (cytosol)
   Genes: COBRAProtein640 [LLMG_RS01885]

45. 3 4 Dihydroxy 2 butanone 4 phosphate, EC 4.1.99.12
   D-Ribulose 5-phosphate => 3 4 dihydroxy 2 butanone 4 phosphate + Formate + H  (cytosol)
   Genes: COBRAProtein169 [LLMG_RS07700]

46. riboflavin synthase, EC 2.5.1.9
   4 1 D Ribitylamino 5 aminouracil + 3 4 dihydroxy 2 butanone 4 phosphate => 6 7 Dimethyl 8 1 D ribityl lumazine + 2 H2O + Phosphate  (cytosol)
   Genes: COBRAProtein490 [LLMG_RS07705]

47. riboflavin synthase, EC 2.5.1.9
   2 6 7 Dimethyl 8 1 D ribityl lumazine => 4 1 D Ribitylamino 5 aminouracil + Riboflavin  (cytosol)
   Genes: COBRAProtein491 [LLMG_RS07695]

48. flavin reductase, EC 1.5.1.30
   H + Nicotinamide adenine dinucleotide phosphate reduced + Riboflavin => NADP+ + Reduced_riboflavin  (cytosol)
   Genes: COBRAProtein219 [LLMG_RS02910]

49. riboflavin kinase, EC 2.7.1.26
   ATP + Riboflavin => ADP + flavin_mononucleotide + H  (cytosol)
   Genes: COBRAProtein222 [LLMG_RS07215]

50. FMN adenylyltransferase, EC 2.7.7.2
   ATP + flavin_mononucleotide + H => FAD + Diphosphate  (cytosol)
   Genes: COBRAProtein222 [LLMG_RS07215]

51. FMN reductase (NADPH), EC 1.5.1.38
   flavin_mononucleotide + H + Nicotinamide adenine dinucleotide phosphate reduced => Reduced FMN + NADP+  (cytosol)
   Genes: COBRAProtein518 [LLMG_RS01985]

52. FMN reductase, EC 1.5.1.-, 1.5.1.36, 1.5.1.39
   flavin_mononucleotide + H + Nicotinamide adenine dinucleotide reduced => Reduced FMN + NAD+  (cytosol)
   Genes: COBRAProtein219 [LLMG_RS02910] or COBRAProtein652 [LLMG_RS07335]

53. flavin reductase, EC 1.5.1.30
   H + Nicotinamide adenine dinucleotide reduced + Riboflavin => NAD+ + Reduced_riboflavin  (cytosol)
   Genes: COBRAProtein631 [LLMG_RS08840]

54. dihydroxy acid dehydratase 2 3 dihydroxy 3 methylbutanoate, EC 4.2.1.9
   R 2 3 Dihydroxy 3 methylbutanoate => 3 Methyl 2 oxobutanoate + H2O  (cytosol)
   Genes: COBRAProtein171 [LLMG_RS06490]

55. 5 formyltetrahydrofolate cyclo ligase, EC 6.3.3.2
   5_Formyltetrahydrofolate + ATP => ADP + 5 10 Methenyltetrahydrofolate + Phosphate  (cytosol)
   Genes: COBRAProtein230 [LLMG_RS00960]

56. erythrose-4-phosphate dehydrogenase, EC 1.2.1.72
   D Erythrose 4 phosphate + H2O + NAD+ => 4-Phospho-D-erythronate + 2 H + Nicotinamide adenine dinucleotide reduced  (cytosol)
   Genes: COBRAProtein246 [LLMG_RS02785] or COBRAProtein247 [LLMG_RS12755]

57. erythronate-4-phosphate dehydrogenase, EC 1.1.1.290
   4-Phospho-D-erythronate + NAD+ => H + Nicotinamide adenine dinucleotide reduced + 2 Oxo 3 hydroxy 4 phosphobutanoate  (cytosol)

58. GTP cyclohydrolase I, EC 3.5.4.16
   GTP + H2O => 2 Amino 4 hydroxy 6 erythro 1 2 3 trihydroxypropyl dihydropteridine triphosphate + Formate + H  (cytosol)
   Genes: COBRAProtein291 [LLMG_RS06775]

59. unk 49, EC 3.1.3.1
   2 Amino 4 hydroxy 6 erythro 1 2 3 trihydroxypropyl dihydropteridine triphosphate + 2 H2O => 2 Amino 4 hydroxy 6 D erythro 1 2 3 trihydroxypropyl 7 8 dihydropteridine + H + Phosphate + Diphosphate  (cytosol)

60. dihydroneopterin aldolase, EC 4.1.2.25
   2 Amino 4 hydroxy 6 D erythro 1 2 3 trihydroxypropyl 7 8 dihydropteridine => 2 Amino 4 hydroxy 6 hydroxymethyl 7 8 dihydropteridine + Glycolaldehyde + H  (cytosol)
   Genes: COBRAProtein185 [LLMG_RS06780]

61. 2 amino 4 hydroxy 6 hydroxymethyldihydropteridine diphosphokinase, EC 2.7.6.3
   2 Amino 4 hydroxy 6 hydroxymethyl 7 8 dihydropteridine + ATP => 2 Amino 4 hydroxy 6 hydroxymethyl 7 8 dihydropteridine diphosphate + AMP + H  (cytosol)
   Genes: COBRAProtein291 [LLMG_RS06775]

62. Dihydroneopterin triphosphate pyrophosphatase, EC 3.6.1.67
   2 Amino 4 hydroxy 6 erythro 1 2 3 trihydroxypropyl dihydropteridine triphosphate + H2O => Dihydroneopterin monophosphate + Diphosphate  (cytosol)
   Genes: COBRAProtein582 [LLMG_RS06015]

63. GTP cyclohydrolase II, EC 3.5.4.25
   GTP + 3 H2O => 2 5 Diamino 6 hydroxy 4 5 phosphoribosylamino pyrimidine + Formate + 2 H + Diphosphate  (cytosol)
   Genes: COBRAProtein169 [LLMG_RS07700]

64. diaminohydroxyphosphoribosylaminopyrimidine deaminase, EC 3.5.4.26
   2 5 Diamino 6 hydroxy 4 5 phosphoribosylamino pyrimidine + H2O + H => 5 Amino 6 5 phosphoribosylamino uracil + Ammonium  (cytosol)
   Genes: COBRAProtein80 [LLMG_RS07710]

65. 5 amino 6 5 phosphoribosylamino uracil reductase, EC 1.1.1.193
   5 Amino 6 5 phosphoribosylamino uracil + H + Nicotinamide adenine dinucleotide phosphate reduced => 5 Amino 6 5 phosphoribitylamino uracil + NADP+  (cytosol)
   Genes: COBRAProtein80 [LLMG_RS07710]

66. pyrimidine phosphatase, EC 3.1.3.-
   5 Amino 6 5 phosphoribitylamino uracil + H2O => 4 1 D Ribitylamino 5 aminouracil + Phosphate  (cytosol)
   Genes: COBRAProtein598 [LLMG_RS00455]

67. NAD kinase, EC 2.7.1.23
   ATP + NAD+ => ADP + H + NADP+  (cytosol)
   Genes: COBRAProtein380 [LLMG_RS01965]

68. NAD nucleosidase, EC 3.2.2.5
   H2O + NAD+ => ADPribose + H + Nicotinamide  (cytosol)

69. nicotinamidase reversible, EC 3.5.1.19
   H2O + Nicotinamide <=> Nicotinate + Ammonium  (cytosol)
   Genes: COBRAProtein389 [LLMG_RS01445] or COBRAProtein390 [LLMG_RS03790] or COBRAProtein391 [LLMG_RS07985]

70. NAPRTase, EC 2.4.2.11
   H + Nicotinate + 5 Phospho alpha D ribose 1 diphosphate => Nicotinate D ribonucleotide + Diphosphate  (cytosol)
   Genes: COBRAProtein382 [LLMG_RS07425]

71. nicotinate nucleotide adenylyltransferase, EC 2.7.7.18
   ATP + H + Nicotinate D ribonucleotide => Deamino_NAD + Diphosphate  (cytosol)
   Genes: COBRAProtein384 [LLMG_RS01240] or COBRAProtein385 [LLMG_RS07435]

72. NAD synthase nh4, EC 6.3.1.5
   ATP + Deamino_NAD + Ammonium => AMP + H + NAD+ + Diphosphate  (cytosol)
   Genes: COBRAProtein381 [LLMG_RS07415]

73. NAD synthase (glutamine-hydrolysing), EC 6.3.5.1
   ATP + Deamino_NAD + L_Glutamine + H2O => AMP + L_Glutamate + H + NAD+ + Diphosphate  (cytosol)
   Genes: COBRAProtein381 [LLMG_RS07415]

74. Nicotinate D-ribonucleotide phosphohydrolase, EC 3.1.3.5
   H2O + Nicotinate D ribonucleotide => Nicotinate D-ribonucleoside + Phosphate  (cytosol)
   Genes: COBRAProtein572 [LLMG_RS01015] or COBRAProtein573 [LLMG_RS07460]

75. nicotinic acid mononucleotide pyrophosphorylase, EC 2.4.2.11
   ATP + H2O + Nicotinate + 5 Phospho alpha D ribose 1 diphosphate => ADP + Nicotinate D ribonucleotide + Phosphate + Diphosphate  (cytosol)
   Genes: COBRAProtein382 [LLMG_RS07425]

76. NMN permease
   NMN [unknownCompartment2] => NMN [cytosol]
   Genes: COBRAProtein388 [LLMG_RS08645] or COBRAProtein387 [LLMG_RS08370]

77. nicotinamide nucleotide adenylyltransferase, EC 2.7.7.1
   ATP + H + NMN => NAD+ + Diphosphate  (cytosol)
   Genes: COBRAProtein384 [LLMG_RS01240] or COBRAProtein385 [LLMG_RS07435] or COBRAProtein386 [LLMG_RS11235]

78. Nicotinamide ribonucleotide phosphohydrolase, EC 3.1.3.5
   H2O + NMN => Phosphate + N_Ribosylnicotinamide  (cytosol)
   Genes: COBRAProtein572 [LLMG_RS01015] or COBRAProtein573 [LLMG_RS07460]

79. ribosylnicotinamide kinase, EC 2.7.1.22
   ATP + N_Ribosylnicotinamide => ADP + H + NMN  (cytosol)
   Genes: COBRAProtein386 [LLMG_RS11235]

80. pantothenate kinase, EC 2.7.1.33
   ATP + (R)-Pantothenate => D 4 Phosphopantothenate + ADP + H  (cytosol)
   Genes: COBRAProtein450 [LLMG_RS05370]

81. phosphopantothenate cysteine ligase, EC 6.3.2.5
   D 4 Phosphopantothenate + CTP + L_Cysteine => N R 4 Phosphopantothenoyl L cysteine + CDP + H + Phosphate  (cytosol)
   Genes: COBRAProtein455 [LLMG_RS02840] or COBRAProtein457 [LLMG_RS02845]

82. phosphopantothenoylcysteine decarboxylase, EC 4.1.1.36
   N R 4 Phosphopantothenoyl L cysteine + H => CO2 + Pantetheine 4 phosphate  (cytosol)
   Genes: COBRAProtein455 [LLMG_RS02840]

83. pantetheine phosphate adenylyltransferase, EC 2.7.7.3
   ATP + H + Pantetheine 4 phosphate <=> Dephospho_CoA + Diphosphate  (cytosol)
   Genes: COBRAProtein481 [LLMG_RS12260]

84. dephospho CoA kinase, EC 2.7.1.24
   ATP + Dephospho_CoA => ADP + Coenzyme_A + H  (cytosol)
   Genes: COBRAProtein196 [LLMG_RS03290]

85. acyl carrier protein synthase, EC 2.7.8.7
   apoprotein acyl carrier protein + Coenzyme_A => acyl carrier protein + H + Adenosine 3 5 bisphosphate  (cytosol)
   Genes: COBRAProtein31 [LLMG_RS08960] and COBRAProtein30 [LLMG_RS08575]

86. acyl carrier protein phosphodiesterase, EC 3.1.4.14
   acyl carrier protein + H2O => apoprotein acyl carrier protein + H + Pantetheine 4 phosphate  (cytosol)
   Genes: COBRAProtein33 [LLMG_RS02035] or COBRAProtein32 [LLMG_RS00655] or COBRAProtein34 [LLMG_RS02200] Closed in the default model.

87. (R)-4'-Phosphopantothenate:L-cysteine ligase, EC 6.3.2.5
   D 4 Phosphopantothenate + ATP + L_Cysteine => N R 4 Phosphopantothenoyl L cysteine + AMP + H + Diphosphate  (cytosol)
   Genes: COBRAProtein457 [LLMG_RS02845]

88. thiamine diphosphokinase, EC 2.7.6.2
   ATP + Thiamin => AMP + H + Thiamine_diphosphate  (cytosol)
   Genes: COBRAProtein527 [LLMG_RS10075]

89. thiaminase, EC 3.5.99.2
   H2O + Thiamin => 4 Amino 5 hydroxymethyl 2 methylpyrimidine + 4 Methyl 5 2 hydroxyethyl thiazole + H  (cytosol)
   Genes: COBRAProtein529 [LLMG_RS09810]

90. hydroxyethylthiazole kinase, EC 2.7.1.50
   4 Methyl 5 2 hydroxyethyl thiazole + ATP => 4 Methyl 5 2 phosphoethyl thiazole + ADP + H  (cytosol)
   Genes: COBRAProtein303 [LLMG_RS06145]

91. NAD(P)H dehydrogenase (quinone), EC 1.6.5.2
   H + Menaquinone_7 + Nicotinamide adenine dinucleotide phosphate reduced <=> Menaquinol_7 + NADP+  (cytosol)
   Genes: COBRAProtein379 [LLMG_RS12310] or COBRAProtein376 [LLMG_RS06330]

92. Biotin synthase, EC 2.8.1.6
   S Adenosyl L methionine + Dethiobiotin + Reduced ferredoxin + [2Fe-2S] iron-sulfur cluster => Biotin + 5'-Deoxyadenosine + Oxidized ferredoxin + H + L_Methionine + [2Fe-1S] desulfurated iron-sulfur cluster  (cytosol)
   Genes: COBRAProtein498 [LLMG_RS01465] and COBRAProtein588 [LLMG_RS01470]

93. biotin-[acetyl-CoA-carboxylase] ligase, EC 6.3.4.15
   ATP + Biotin + H => Biotinyl 5 AMP + Diphosphate  (cytosol)
   Genes: COBRAProtein13 [LLMG_RS10805] or COBRAProtein12 [LLMG_RS09820]

94. Biotinyl-5'-AMP:apo-[carboxylase] ligase (AMP-forming), EC 6.3.4.15
   Apo carboxylase + Biotinyl 5 AMP <=> AMP + Holo-carboxylase  (cytosol)
   Genes: COBRAProtein13 [LLMG_RS10805] or COBRAProtein12 [LLMG_RS09820]

95. L-cysteine:[ThiI] sulfurtransferase, EC 2.8.1.4
   Adenylyl-[sulfur-carrier protein] + [2Fe-2S] iron-sulfur cluster <=> Thiocarboxy-[sulfur-carrier protein]  (cytosol)
   Genes: COBRAProtein591 [LLMG_RS02025]

96. protein-Npi-phosphohistidine-sugar phosphotransferase, EC 2.7.1.69
   L-Ascorbate [unknownCompartment2] + Phosphoenolpyruvate [cytosol] => L-ascorbate-6-phosphate [cytosol] + Pyruvate [cytosol]
   Genes: COBRAProtein611 [LLMG_RS04435] and COBRAProtein15 [LLMG_RS00675]

97. 5-methyltetrahydropteroyltriglutamate-homocysteine S-methyltransferase, EC 2.1.1.14
   5-Methyltetrahydropteroyltri-L-glutamate + L_Homocysteine => L_Methionine + Tetrahydropteroyltri-L-glutamate  (cytosol)
   Genes: COBRAProtein365 [LLMG_RS06190]

98. 3-Oxo-glutaryl-[ACP] methyl ester synthase, EC 1.1.1.100
   H + Malonyl acyl carrier protein + Malonyl-CoA methyl ester => CO2 + Coenzyme_A + 3-Oxo-glutaryl-[acyl-carrier protein] methyl ester  (cytosol)
   Genes: COBRAProtein355 [LLMG_RS08945]

99. 3-Oxo-glutaryl-[ACP] methyl ester reductase, EC 1.1.1.100
   H + Nicotinamide adenine dinucleotide phosphate reduced + 3-Oxo-glutaryl-[acyl-carrier protein] methyl ester => 3-Hydroxyglutaryl-[acyl-carrier protein] methyl ester + NADP+  (cytosol)
   Genes: COBRAProtein301 [LLMG_RS08950] or COBRAProtein300 [LLMG_RS08850]

100. 3-Oxo-glutaryl-[ACP] methyl ester dehydratase, EC 4.2.1.59
   3-Hydroxyglutaryl-[acyl-carrier protein] methyl ester => Enoylglutaryl-[acyl-carrier protein] methyl ester + H2O  (cytosol)
   Genes: COBRAProtein298 [LLMG_RS02815]

101. 3-Oxo-pimeloyl-[ACP] methyl ester synthase, EC 2.3.1.41
   Glutaryl-[acyl-carrier protein] methyl ester + H + Malonyl acyl carrier protein => acyl carrier protein + CO2 + 3-Oxo-pimeloyl-[acyl-carrier protein] methyl ester  (cytosol)
   Genes: COBRAProtein355 [LLMG_RS08945]

102. 3-Oxo-pimeloyl-[ACP] methyl ester reductase, EC 1.1.1.100
   H + Nicotinamide adenine dinucleotide phosphate reduced + 3-Oxo-pimeloyl-[acyl-carrier protein] methyl ester => 3-Hydroxypimeloyl-[acyl-carrier protein] methyl ester + NADP+  (cytosol)
   Genes: COBRAProtein301 [LLMG_RS08950] or COBRAProtein300 [LLMG_RS08850]

103. 3-Oxo-pimeloyl-[ACP] methyl ester dehydratase, EC 4.2.1.59
   3-Hydroxypimeloyl-[acyl-carrier protein] methyl ester => Enoylpimeloyl-[acyl-carrier protein] methyl ester + H2O  (cytosol)
   Genes: COBRAProtein298 [LLMG_RS02815]

104. pyridoxamine kinase, EC 2.7.1.35
   ATP + Pyridoxamine => ADP + H + Pyridoxamine 5-phosphate  (cytosol)
   Genes: COBRAProtein313 [LLMG_RS02355]

105. pyridoxamine 5-phosphate oxidase, EC 1.4.3.5
   H2O + O2 + Pyridoxamine 5-phosphate => Hydrogen_peroxide + Ammonium + Pyridoxal phosphate  (cytosol)
   Genes: COBRAProtein657 [LLMG_RS11655] or COBRAProtein658 [LLMG_RS12005]

106. pyridoxal kinase, EC 2.7.1.35
   ATP + Pyridoxal => ADP + H + Pyridoxal phosphate  (cytosol)
   Genes: COBRAProtein313 [LLMG_RS02355]

107. ATP:pyridoxine 5'-phosphotransferase, EC 2.7.1.35
   ATP + Pyridoxine => ADP + H + Pyridoxine phosphate  (cytosol)
   Genes: COBRAProtein313 [LLMG_RS02355]

Subsystem: Vitamin compounds metabolism